Target: EIF3M
Organism: Homo sapiens
Identifier: Q7L2H7
Protein name: Eukaryotic translation initiation factor 3 subunit M

Regulation collected from pathway and interaction resources:
- Signalling regulators without a cited paper, each activates EIF3M: MLST8, MTOR, RPTOR [Wang]
- ZIC1 (Zinc finger protein ZIC 1) induces transcription of EIF3M [TRRUST, DoRothEA confidence D; PMID 20713527]
- Binding partners, no direction known: EIF3A [HINT, IntAct, SPIKE, Wang; PMID 17353931, 23623729, 25171412, 32680882, 32883864, 33289941, 33961781, 35271311, 35489072, 37802027, 38287194, 38641729, 17145710]; EIF3B [HINT, IntAct, Wang; PMID 18599441, 33961781, 35271311]; EIF3C [HINT, Wang; PMID 23623729, 33961781]; EIF3D [HINT, Wang; PMID 23623729, 33961781]; EIF3E [HINT, Wang; PMID 23623729, 33961781, 35271311]; EIF3F [DIP, HINT, HPRD, HuRI, IntAct, Lit-BM-17, SPIKE, Wang; PMID 18599441, 23623729, 32680882, 32883864, 33289941, 33961781, 35489072, 37802027, 38287194, 38641729, 16169070, 25416956, 32296183, 17403899, 19615732, 26186194, 17145710]; EIF3G [HINT, Wang; PMID 33961781, 35271311]; EIF3H [DIP, HINT, IntAct, Wang; PMID 18599441, 23623729, 19615732, 25171412, 32680882, 32883864, 33289941, 33961781, 35271311, 35489072, 37802027, 38287194, 38641729]; EIF3I [HINT, Wang; PMID 33961781, 35271311]; EIF3K [HINT, Wang; PMID 23623729, 29401259, 32680882, 33289941, 33961781, 35271311, 37802027, 38287194, 38641729]; EIF3L [HINT, Wang; PMID 23623729, 33961781, 35271311]; EXOSC10 [HPRD, SPIKE; PMID 15231747]

Intercellular roles and location: intracellular
NetPath pathways: T Cell Receptor (TCR)